LINC00922 (Homo sapiens): relations recorded in Comparative Toxicogenomics Database

LINC00922 is affected by benzo[a]pyrene [PMID 27901495].